# LSM1-7-PAT1 complex, variant LSM1A-LSM3A-LSM6B-PAT1
Organism: Arabidopsis thaliana
Complex Portal accession: CPX-1351
Assembly: Heterooctamer

A cytoplasmic complex essential for P-body formation and deadenylation-dependent decapping of mRNA thereby regulating mRNA decay and subsequent degradation by the 5-to-3-prime pathway. Loss of LMS1 subunits leads to a range of severe developmental abnormalities.

Properties: Based on data from mammalian and yeast orthologues the LSM1-7 ring forms first and subsequently binds Pat1 and the relevant mRNA. Arabidopsis has 2 loci for LSM1, LSM3 & LSM6 each and 3 for PAT1 resulting in a large range of variants.

Gene Ontology: P-body (GO:0000932); mRNA binding (GO:0003729); deadenylation-dependent decapping of nuclear-transcribed mRNA (GO:0000290); Lsm1-7-Pat1 complex (GO:1990726)

Components:
1. LSM4 (Sm-like protein LSM4, UniProt F4K4E3), 1 copy
2. LSM6B (Sm-like protein LSM36B, UniProt O22823), 1 copy
3. PAT1 (Protein PAT1 homolog, UniProt Q0WPK4), 1 copy
4. LSM2 (Sm-like protein LSM2, UniProt Q1H595), 1 copy
5. LSM1A (Sm-like protein LSM1A, UniProt Q945P8), 1 copy
6. LSM5 (Sm-like protein LSM5, UniProt Q9FKB0), 1 copy
7. LSM3A (Sm-like protein LSM3A, UniProt Q9LMN4), 1 copy
8. LSM7 (Sm-like protein LSM7, UniProt Q9SI54), 1 copy

Evidence: biological system reconstruction evidence based on inference from background scientific knowledge used in manual assertion (ECO:0005547)
References: PMID 25603932, PMID 23620288, PMID 23221597